VEGF and NOTCH signaling pathways
An overview of gene expression dynamics during early ovarian folliculogenesis: specificity of follicular compartments and bi-directional dialog. Agnes Bonnet, et al. BMC Genomics. 2013;14:904-904. PMC3890531, F5

VEGF and NOTCH signaling pathways. Gene expression involved in the VEGF and NOTCH signaling pathways. Genes in red are over expressed in oocytes. Genes in green are over expressed in GCs. Relative expression of VEGF and FLT1 from RNAseq data. The Y axis corresponds to RNA-seq normalized read counts. A: Oocyte-GC communications in the NOTCH signaling pathway. B: GC-GC communications in the NOTCH signaling pathway. C: Oocyte-GC communications in the VEGF signaling pathway.

Automatic matches of the figure's words to Homo sapiens gene names (unchecked): GC, NOTCH1, NOTCH3, NOTCH2, MAG, VEGFA, FLT1
